An enzyme

## Reaction
  chorismate + L-glutamine = 4-amino-4-deoxychorismate + L-glutamate (overall reaction)
  (1a) L-glutamine + H2O = L-glutamate + NH3
  (1b) chorismate + NH3 = 4-amino-4-deoxychorismate + H2O

## Reactions in KEGG
  L-Glutamine + H2O <=> L-Glutamate + Ammonia (R00256)
  Chorismate + L-Glutamine <=> 4-Amino-4-deoxychorismate + L-Glutamate (R01716)
  Chorismate + Ammonia <=> 4-Amino-4-deoxychorismate + H2O (R05552)

## Substrates
  chorismate; L-glutamine; H2O; NH3

## Products
  4-amino-4-deoxychorismate; L-glutamate; NH3; H2O

## Pathways
  Folate biosynthesis (map00790)

Name of this enzyme: aminodeoxychorismate synthase
EC 2.6.1.85
Class: Transferases > Transferring nitrogenous groups > Transaminases
Systematic name: chorismate:L-glutamine aminotransferase
Also called: ADC synthase; 4-amino-4-deoxychorismate synthase; PabAB; chorismate:L-glutamine amido-ligase (incorrect)

## Comment
  The enzyme is composed of two parts, a glutaminase (PabA in Escherichia coli) and an aminotransferase (PabB). In the absence of PabA and glutamine (but in the presence of Mg2+), PabB can convert ammonia and chorismate into 4-amino-4-deoxychorismate. PabA converts glutamine into glutamate only in the presence of stoichiometric amounts of PabB. In many organisms, including plants, the genes encoding the two proteins have fused to encode a single bifunctional protein. This enzyme is coupled with EC 4.1.3.38, aminodeoxychorismate lyase, to form 4-aminobenzoate. cf. EC 2.6.1.123, 4-amino-4-deoxychorismate synthase (2-amino-4-deoxychorismate-forming).

## Orthologs
  para-aminobenzoate synthetase component I (pabB, K01665): E. coli pabB
  para-aminobenzoate synthetase / 4-amino-4-deoxychorismate lyase (pabBC, K03342)
  para-aminobenzoate synthetase (pabAB, K13950): budding yeast ABZ1; Arabidopsis emb1997
  para-aminobenzoate synthetase component II (pabA, K01664): E. coli pabA

## History
  EC 2.6.1.85 created 2003 as EC 6.3.5.8, transferred 2007 to EC 2.6.1.85, modified 2022

## References
  Ye QZ et al. p-Aminobenzoate synthesis in Escherichia coli: purification and characterization of PabB as aminodeoxychorismate synthase and enzyme X as aminodeoxychorismate lyase. Proc Natl Acad Sci U S A 87:9391-5 (1990) PMID:2251281
  Viswanathan VK et al. Kinetic characterization of 4-amino 4-deoxychorismate synthase from Escherichia coli. J Bacteriol 177:5918-23 (1995) PMID:7592344
  Chang Z et al. p-Aminobenzoic acid and chloramphenicol biosynthesis in Streptomyces venezuelae: gene sets for a key enzyme, 4-amino-4-deoxychorismate synthase. Microbiology (Reading) 147:2113-2126 (2001) PMID:11495989
  Camara D et al. The synthesis of pABA: Coupling between the glutamine amidotransferase and aminodeoxychorismate synthase domains of the bifunctional aminodeoxychorismate synthase from Arabidopsis thaliana. Arch Biochem Biophys 505:83-90 (2011) PMID:20851095
